SynGO synapse annotation of Stx12
GO-CAM causal activity model. Organism: Rattus norvegicus.
Rationale: Table I: The transmembrane protein Syntaxin 13 was identified by mass spec in purified SV fraction 24/10/2017 Pim - Based on the known transmembrane topology of the protein, the "integral component of ... membrane" term was chosen.. Experimental description: Materials and Methods: SVs were purified from rat brain

Annotated activities:
1. activity of Stx12 [cell fractionation, mass spectrometry: PMID 17110340]
   occurs in: synaptic vesicle membrane (part of brain) [PMID 17110340]

Gene products: Stx12